(-)-Columbianetin
KEGG compound C09210
Also called: (R)-Columbianetin

[Properties]
  Formula: C14H14O4
  Exact mass: 246.0892
  Mol weight: 246.26

[Classification]
  Phytochemical compounds > Phenylpropanoids > Coumarins > Furanocoumarins

[Cross-references]
  CAS: 52842-47-4
  PubChem: 11401
  ChEBI: 3828
  KNApSAcK: C00002459
  J-GLOBAL: J89.726D
